Organism: Hyphomonas neptunium (strain ATCC 15444)

Sub-pathway: (S)-tetrahydrodipicolinate from L-aspartate
Step 3 of 4: 4-hydroxy-tetrahydrodipicolinate synthase, gene dapA (HNE_2800), UniProt Q0BYG4, EC 4.3.3.7
  L-aspartate 4-semialdehyde + pyruvate = (2S,4S)-4-hydroxy-2,3,4,5-tetrahydrodipicolinate + H2O + H(+) [RHEA:34171]
  Location: Cytoplasm
  Evidence for the pathway: by sequence model

Pathway: L-lysine biosynthesis via DAP pathway (amino-acid biosynthesis) in Hyphomonas neptunium (strain ATCC 15444).
